Curated chemical-gene interactions, Comparative Toxicogenomics Database
Organism: Mesocricetus auratus

Effects on cell and tissue processes:
- the compound affects ATP biosynthetic process, in Pancreas, Insulin-Secreting Cells, Cell Line (PMID 29042286)
- [the compound affects ATP biosynthetic process] which affects the abundance of inositol pentaphosphate analog, in Pancreas, Insulin-Secreting Cells, Cell Line (PMID 29042286)

Compound: 2-(4-morpholinyl)-8-phenyl-4H-1-benzopyran-4-one (MeSH C085911)
